Reaction: NH3 + 3,4-Dihydroxybenzoate <-> 2 H+ + O2 + 4-Aminobenzoate (SABIO-RK)